Curated chemical-gene interactions, Comparative Toxicogenomics Database
Organism: Mus musculus

The compound results in increased expression of mRNA:
- Ptgs2 (PMID 9661217)

Interactions in context:
- the compound inhibits the reaction [Thioacetamide results in increased expression of ACTA2 mRNA] (PMID 31935363)
- the compound inhibits the reaction [Thioacetamide results in increased expression of ACTA2 protein] (PMID 31935363)
- the compound inhibits the reaction [Thioacetamide results in increased expression of COL1A1 mRNA] (PMID 31935363)
- the compound inhibits the reaction [Thioacetamide results in increased expression of TIMP1 mRNA] (PMID 31935363)
- the compound inhibits the reaction [Thioacetamide results in increased expression of TIMP1 protein] (PMID 31935363)

Effects on cell and tissue processes:
- Indomethacin inhibits the reaction [the compound results in increased behavioral response to chemical pain] (PMID 9777656)
- mofezolac inhibits the reaction [the compound results in increased behavioral response to chemical pain] (PMID 9777656)
- the compound results in increased behavioral response to chemical pain (PMID 9777656)
- the compound inhibits the reaction [Thioacetamide results in increased lipid oxidation], in Liver (PMID 31935363)
- the compound inhibits the reaction [[Thioacetamide results in increased lipid oxidation] which results in increased abundance of Malondialdehyde], in Liver (PMID 31935363)
- the compound inhibits the reaction [Thioacetamide results in increased positive regulation of collagen biosynthetic process], in Liver (PMID 31935363)

Compound: phenylbenzoquinone (MeSH C029322)
